Reaction: glutaryl-CoA (MNXM1104451) + L-homoserine (MNXM353) = O-Glutaryl-L-homoserine (MNXM1137489) + CoA (MNXM727276)
Not balanced or not checked.
Compounds:
- glutaryl-CoA (MNXM1104451; chebi:57378), C26H37N7O19P3S, charge -5, SMILES CC(C)(COP(=O)([O-])OP(=O)([O-])OC[C@H]1O[C@@H](N2C=NC3=C2N=CN=C3N)[C@H](O)[C@@H]1OP(=O)([O-])[O-])[C@@H](O)C(=O)NCCC(=O)NCCSC(=O)CCCC(=O)[O-]
- L-homoserine (MNXM353; chebi:57476), C4H9NO3, charge 0, SMILES [NH3+][C@@H](CCO)C(=O)[O-]
- O-Glutaryl-L-homoserine (MNXM1137489; sabiorkM:32171)
- CoA (MNXM727276; chebi:57287), C21H32N7O16P3S, charge -4, SMILES CC(C)(COP(=O)([O-])OP(=O)([O-])OC[C@H]1O[C@@H](N2C=NC3=C2N=CN=C3N)[C@H](O)[C@@H]1OP(=O)([O-])[O-])[C@@H](O)C(=O)NCCC(=O)NCCS

The same reaction in each source database:
- SABIO-RK: L-Homoserine + Glutaryl-CoA = Coenzyme A + O-Glutaryl-L-homoserine

Names: homoserine O-succinyltransferase
EC numbers: 2.3.1.46 (homoserine O-succinyltransferase)
Source identifiers: SABIO-RK 15813
MetaNetX MNXR195197
